Curated chemical-gene interactions, Comparative Toxicogenomics Database (part 5 of 13)
Organism: Mus musculus

- bergenin inhibits the reaction [[the compound co-treated with Dietary Fats] results in increased secretion of IL1B protein] (PMID 37482253)
- Carnosine inhibits the reaction [the compound results in increased expression of IL1B protein] (PMID 30802477)
- [Chlorpyrifos co-treated with the compound] results in increased expression of IL1B mRNA (PMID 33524429)
- [Dietary Fats co-treated with the compound] results in increased expression of and results in increased secretion of IL1B protein (PMID 37473909)
- Donepezil inhibits the reaction [the compound results in increased expression of IL1B protein] (PMID 30481507)
- Genistein inhibits the reaction [the compound results in increased expression of IL1B protein] (PMID 28259689)
- Hirudins inhibits the reaction [the compound results in increased expression of IL1B protein] (PMID 34212273)
- loganin inhibits the reaction [[Dietary Fats co-treated with the compound] results in increased expression of and results in increased secretion of IL1B protein] (PMID 37473909)
- Metformin inhibits the reaction [the compound results in increased expression of IL1B protein] (PMID 28259689)
- MIR29A mRNA inhibits the reaction [the compound results in increased expression of IL1B protein] (PMID 30642005)
- montelukast inhibits the reaction [the compound results in increased expression of IL1B protein] (PMID 27702591)
- Resveratrol inhibits the reaction [the compound results in increased expression of IL1B protein] (PMID 39719253)
- SIRT1 protein promotes the reaction [Resveratrol inhibits the reaction [the compound results in increased expression of IL1B protein]] (PMID 39719253)
- Sodium Selenite inhibits the reaction [the compound results in increased expression of IL1B mRNA] (PMID 18789669)
- [the compound co-treated with Dextran Sulfate] results in increased expression of IL1B protein (PMID 34964214)
- [the compound co-treated with Dietary Fats] results in increased expression of IL1B mRNA (PMID 35961541)
- [the compound co-treated with Dietary Fats] results in increased expression of IL1B protein (PMID 35961541)
- [the compound co-treated with Dietary Fats] results in increased secretion of IL1B protein (PMID 37482253)
- [the compound co-treated with sodium arsenite] results in increased expression of IL1B protein (PMID 39675543)
- [the compound co-treated with Dietary Fats] results in increased expression of IL1RN mRNA (PMID 29127188)
- IL22 protein inhibits the reaction [the compound results in increased abundance of Glucose] (PMID 26064446)
- 5-Methoxypsoralen inhibits the reaction [the compound results in increased expression of IL23A protein] (PMID 34428446)
- Tadalafil inhibits the reaction [the compound results in increased expression of IL23A protein] (PMID 34428446)
- 5-Methoxypsoralen inhibits the reaction [the compound results in increased expression of IL27 protein] (PMID 34428446)
- Tadalafil inhibits the reaction [the compound results in increased expression of IL27 protein] (PMID 34428446)
- 3-((6-(2-methoxyphenyl)pyrimidin-4-yl)amino)phenyl)methane sulfonamide inhibits the reaction [the compound results in increased expression of IL6 mRNA] (PMID 33631230)
- Acrylamide inhibits the reaction [the compound results in increased expression of IL6 mRNA] (PMID 34896238)
- Alendronate inhibits the reaction [the compound results in increased expression of IL6 protein] (PMID 30481507)
- asiatic acid inhibits the reaction [the compound results in increased expression of IL6 protein] (PMID 30802477)
- asiatic acid promotes the reaction [Carnosine inhibits the reaction [the compound results in increased expression of IL6 protein]] (PMID 30802477)
- bergenin inhibits the reaction [[the compound co-treated with Dietary Fats] results in increased secretion of IL6 protein] (PMID 37482253)
- Carnosine inhibits the reaction [the compound results in increased expression of IL6 protein] (PMID 30802477)
- Carnosine promotes the reaction [asiatic acid inhibits the reaction [the compound results in increased expression of IL6 protein]] (PMID 30802477)
- Curcumin analog inhibits the reaction [the compound results in increased expression of IL6 mRNA] (PMID 28700904)
- Curcumin inhibits the reaction [the compound results in increased expression of IL6 mRNA] (PMID 28700904)
- [Dietary Fats co-treated with the compound] results in increased expression of and results in increased secretion of IL6 protein (PMID 29988851)
- [Dietary Fats co-treated with the compound] results in increased expression of IL6 mRNA (PMID 27769711)
- [Dietary Fats co-treated with the compound] results in increased expression of IL6 protein (PMID 27769711)
- Donepezil inhibits the reaction [the compound results in increased expression of IL6 protein] (PMID 30481507)
- esculetin inhibits the reaction [[Dietary Fats co-treated with the compound] results in increased expression of IL6 mRNA] (PMID 27769711)
- esculetin inhibits the reaction [[Dietary Fats co-treated with the compound] results in increased expression of IL6 protein] (PMID 27769711)
- Glucagon analog inhibits the reaction [[Dietary Fats co-treated with the compound] results in increased expression of and results in increased secretion of IL6 protein] (PMID 29988851)
- linderalactone inhibits the reaction [the compound results in increased expression of IL6 mRNA] (PMID 37757635)
- MIR29A mRNA inhibits the reaction [the compound results in increased expression of IL6 mRNA] (PMID 30642005)
- Resveratrol inhibits the reaction [the compound results in increased expression of IL6 protein] (PMID 39719253)
- scutellarin inhibits the reaction [[the compound co-treated with Dietary Fats] results in increased expression of IL6 mRNA] (PMID 34610774)
- SIRT1 protein promotes the reaction [Resveratrol inhibits the reaction [the compound results in increased expression of IL6 protein]] (PMID 39719253)
- [the compound co-treated with Dextran Sulfate] results in increased expression of IL6 protein (PMID 34964214)
- [the compound co-treated with Dietary Fats] results in increased expression of IL6 mRNA (PMID 34610774)
- [the compound co-treated with Dietary Fats] results in increased secretion of IL6 protein (PMID 37482253)
- Valsartan inhibits the reaction [the compound results in increased expression of IL6 protein] (PMID 29266779)
- [the compound co-treated with Dietary Fats co-treated with Diethylhexyl Phthalate] results in decreased expression of INAVA mRNA (PMID 33484791)
- [the compound co-treated with Dietary Fats] results in increased expression of INHBB mRNA (PMID 29127188)
- [Dietary Fats co-treated with the compound] results in increased expression of INPP5K mRNA (PMID 33812996)
- NUS1 protein inhibits the reaction [[Dietary Fats co-treated with the compound] results in increased expression of INPP5K mRNA] (PMID 33812996)
- [Glyburide co-treated with the compound] results in increased secretion of INS protein (PMID 15066220)
- INS protein inhibits the reaction [the compound results in decreased activity of SOD3 protein] (PMID 23884884)
- [1-Deoxynojirimycin co-treated with Polysaccharides] inhibits the reaction [[Dietary Fats co-treated with the compound] results in decreased expression of and results in decreased secretion of INS1 protein] (PMID 25446853)
- AM 251 inhibits the reaction [the compound results in decreased expression of INS1 protein] (PMID 26967640)
- asiatic acid inhibits the reaction [the compound results in decreased expression of INS1 protein] (PMID 30802477)
- bisphenol A inhibits the reaction [the compound results in decreased secretion of INS1 protein] (PMID 29935216)
- [Carnosine co-treated with asiatic acid] inhibits the reaction [the compound results in decreased expression of INS1 protein] (PMID 30802477)
- Carnosine inhibits the reaction [the compound results in decreased expression of INS1 protein] (PMID 30802477)
- [Dietary Fats co-treated with the compound] results in decreased expression of and results in decreased secretion of INS1 protein (PMID 25446853)
- [Dietary Fats co-treated with the compound] results in decreased expression of INS1 mRNA (PMID 33359794)
- [Dietary Fats co-treated with the compound] results in decreased expression of INS1 protein (PMID 27769711, 33359794)
- [Dietary Fats co-treated with the compound] results in increased expression of and results in increased secretion of INS1 protein (PMID 29988851)
- Dronabinol inhibits the reaction [the compound results in decreased expression of INS1] (PMID 11357882)
- Edaravone inhibits the reaction [the compound results in decreased secretion of INS1 protein] (PMID 18291360)
- Ethinyl Estradiol inhibits the reaction [the compound results in decreased secretion of INS1 protein] (PMID 29935216)
- ginsenoside Rg3 inhibits the reaction [[the compound co-treated with Dietary Fats] results in decreased expression of INS1 protein] (PMID 39579577)
- ginsenoside Rh4 inhibits the reaction [[Dietary Fats co-treated with the compound] results in decreased expression of INS1 mRNA] (PMID 33359794)
- ginsenoside Rh4 inhibits the reaction [[Dietary Fats co-treated with the compound] results in decreased expression of INS1 protein] (PMID 33359794)
- Glucagon analog inhibits the reaction [[Dietary Fats co-treated with the compound] results in increased expression of and results in increased secretion of INS1 protein] (PMID 29988851)
- Glyburide inhibits the reaction [the compound results in decreased secretion of INS1 protein] (PMID 26700463)
- INS1 protein affects the reaction [the compound results in decreased methylation of PPP2CA protein] (PMID 28422052)
- INS1 protein inhibits the reaction [the compound results in increased expression of POU1F1 mRNA] (PMID 29216956)
- INS1 protein inhibits the reaction [the compound results in increased expression of POU1F1 protein] (PMID 29216956)
- INS1 protein inhibits the reaction [the compound results in increased expression of SLC20A2 mRNA] (PMID 29216956)
- INS1 protein inhibits the reaction [the compound results in increased expression of SLC20A2 protein] (PMID 29216956)
- Metformin inhibits the reaction [[the compound co-treated with Dietary Fats] results in increased expression of INS1 protein] (PMID 37337224)
- N-(oxo-5,6-dihydrophenanthridin-2-yl)-N,N-dimethylacetamide hydrochloride inhibits the reaction [the compound results in decreased expression of INS1 protein] (PMID 11766996)
- octylphenol inhibits the reaction [the compound results in decreased secretion of INS1 protein] (PMID 29935216)
- PQQ Cofactor inhibits the reaction [the compound results in decreased expression of INS1 protein] (PMID 26343954)
- pterostilbene inhibits the reaction [the compound results in decreased secretion of INS1 protein] (PMID 26700463)
- Resveratrol inhibits the reaction [the compound results in decreased secretion of INS1 protein] (PMID 26700463)
- sodium arsenite inhibits the reaction [the compound results in decreased expression of INS1 protein] (PMID 39675543)
- Sodium Selenite promotes the reaction [[the compound co-treated with Dietary Fats] results in increased expression of INS1 protein] (PMID 26522834)
- [the compound co-treated with Dietary Fats co-treated with Diethylhexyl Phthalate] results in increased expression of INS1 protein (PMID 33484791)
- [the compound co-treated with Dietary Fats] results in decreased expression of INS1 protein (PMID 32410268, 33450223, 39579577)
- [the compound co-treated with Dietary Fats] results in increased expression of INS1 protein (PMID 26522834, 37337224)
- [the compound co-treated with Diethylhexyl Phthalate] results in decreased expression of INS1 mRNA (PMID 31606821)
- [the compound co-treated with INS1 protein co-treated with Glutathione] affects the expression of SOD2 mRNA (PMID 25362599)
- [the compound co-treated with sodium arsenite] results in decreased expression of INS1 protein (PMID 39675543)
- the compound inhibits the reaction [Glucose results in increased secretion of INS1 protein] (PMID 35457000)
- sulforaphane inhibits the reaction [the compound results in decreased expression of INS1 protein] (PMID 19071154)
- tianhuang inhibits the reaction [[the compound co-treated with Dietary Fats] results in increased expression of INS1 protein] (PMID 37337224)
- [Dietary Fats co-treated with the compound] results in decreased expression of INS2 mRNA (PMID 33359794)
- [Diethylhexyl Phthalate co-treated with the compound co-treated with Dietary Fats] results in increased expression of INS2 mRNA (PMID 33484791)
- Diethylhexyl Phthalate inhibits the reaction [[the compound co-treated with Dietary Fats] results in decreased expression of INS2 mRNA] (PMID 33484791)
- [the compound co-treated with Dietary Fats co-treated with Diethylhexyl Phthalate] results in increased expression of INS2 protein (PMID 33484791)
- [the compound co-treated with Dietary Fats] results in decreased expression of INS2 mRNA (PMID 33484791)
- [the compound co-treated with Diethylhexyl Phthalate] results in decreased expression of INS2 mRNA (PMID 31606821)
- [Dietary Fats co-treated with the compound] results in increased expression of INSIG1 mRNA (PMID 33359794)
- [1-Deoxynojirimycin co-treated with Polysaccharides] inhibits the reaction [[Dietary Fats co-treated with the compound] results in increased expression of INSR protein] (PMID 25446853)
- [Dietary Fats co-treated with the compound] results in decreased expression of INSR mRNA (PMID 33359794)
- [Dietary Fats co-treated with the compound] results in increased expression of INSR protein (PMID 25446853)
- Metformin inhibits the reaction [the compound results in decreased expression of INSR mRNA] (PMID 23927877)
- puerarin inhibits the reaction [the compound results in decreased expression of INSR mRNA] (PMID 23927877)
- [the compound co-treated with Dietary Fats] results in decreased phosphorylation of INSR protein (PMID 26522834)
- [Dietary Fats co-treated with the compound] results in decreased expression of INSRR mRNA (PMID 33359794)
- ginsenoside Rh4 inhibits the reaction [[Dietary Fats co-treated with the compound] results in decreased expression of INSRR mRNA] (PMID 33359794)
- Hirudins inhibits the reaction [the compound results in increased expression of IRF2 mRNA] (PMID 34212273)
- [Dietary Fats co-treated with the compound] results in decreased expression of IRS1 mRNA (PMID 33359794)
- [Dietary Sugars co-treated with Dietary Fats co-treated with the compound] results in decreased phosphorylation of IRS1 protein (PMID 31743741)
- Diethylhexyl Phthalate promotes the reaction [[the compound co-treated with Dietary Fats] results in increased phosphorylation of IRS1 protein] (PMID 33484791)
- Diethylhexyl Phthalate promotes the reaction [the compound results in increased phosphorylation of and results in decreased expression of IRS1 protein] (PMID 31606821)
- ginsenoside Rh4 inhibits the reaction [[Dietary Fats co-treated with the compound] results in decreased expression of IRS1 mRNA] (PMID 33359794)
- Metformin inhibits the reaction [the compound results in decreased expression of IRS1 protein] (PMID 23927877)
- Metformin promotes the reaction [[Dietary Sugars co-treated with Dietary Fats co-treated with the compound] results in decreased phosphorylation of IRS1 protein] (PMID 31743741)
- perilla seed oil inhibits the reaction [[Dietary Sugars co-treated with Dietary Fats co-treated with the compound] results in decreased phosphorylation of IRS1 protein] (PMID 31743741)
- Sodium Selenite promotes the reaction [[the compound co-treated with Dietary Fats] affects the phosphorylation of IRS1 protein] (PMID 26522834)
- [the compound co-treated with Dietary Fats] affects the phosphorylation of IRS1 protein (PMID 26522834)
- [the compound co-treated with Dietary Fats] results in increased phosphorylation of IRS1 protein (PMID 33484791)
- the compound results in increased phosphorylation of and results in decreased expression of IRS1 protein (PMID 31606821)
- [the compound co-treated with bisphenol A] results in decreased expression of IRS2 mRNA (PMID 29935216)
- [the compound co-treated with octylphenol] results in decreased expression of IRS2 mRNA (PMID 29935216)
- Diethylhexyl Phthalate inhibits the reaction [[the compound co-treated with Dietary Fats] results in increased expression of ISYNA1 mRNA] (PMID 33484791)
- [the compound co-treated with Dietary Fats] results in increased expression of ISYNA1 mRNA (PMID 33484791)
- notoginsenoside R1 inhibits the reaction [the compound results in decreased expression of ITGA3 mRNA] (PMID 25503068)
- notoginsenoside R1 inhibits the reaction [the compound results in decreased expression of ITGA3 protein] (PMID 25503068)
- notoginsenoside R1 inhibits the reaction [the compound results in decreased expression of ITGB1 mRNA] (PMID 25503068)
- notoginsenoside R1 inhibits the reaction [the compound results in decreased expression of ITGB1 protein] (PMID 25503068)
- [the compound co-treated with Diethylhexyl Phthalate] results in decreased expression of ITGB6 mRNA (PMID 31606821)
- [bisphenol A co-treated with the compound] results in increased expression of ITPR3 mRNA (PMID 29935216)
- [octylphenol co-treated with the compound] results in increased expression of ITPR3 mRNA (PMID 29935216)
- formononetin inhibits the reaction [the compound results in increased expression of JUN mRNA] (PMID 35315182)
- formononetin inhibits the reaction [the compound results in increased expression of JUN protein] (PMID 35315182)
- MIR29A mRNA inhibits the reaction [the compound results in increased expression of JUN mRNA] (PMID 30642005)
- N-(oxo-5,6-dihydrophenanthridin-2-yl)-N,N-dimethylacetamide hydrochloride inhibits the reaction [the compound promotes the reaction [JUN protein binds to MMP9 promoter]] (PMID 28478229)
- SIRT1 protein inhibits the reaction [the compound promotes the reaction [JUN protein binds to PARP1 protein]] (PMID 28478229)
- the compound promotes the reaction [JUN protein binds to MMP9 promoter] (PMID 28478229)
- the compound promotes the reaction [JUN protein binds to PARP1 protein] (PMID 28478229)
- [Dietary Fats co-treated with the compound] results in increased expression of KCNAB3 mRNA (PMID 33359794)
- ginsenoside Rh4 affects the reaction [[Dietary Fats co-treated with the compound] results in increased expression of KCNAB3 mRNA] (PMID 33359794)
- [Dietary Fats co-treated with the compound] results in increased expression of KCNH1 mRNA (PMID 33359794)
- ginsenoside Rh4 inhibits the reaction [[Dietary Fats co-treated with the compound] results in increased expression of KCNH1 mRNA] (PMID 33359794)
- [the compound co-treated with Diethylhexyl Phthalate] results in decreased expression of KCNK1 mRNA (PMID 31606821)
- [the compound co-treated with Dietary Fats co-treated with Diethylhexyl Phthalate] results in increased expression of KCNT1 mRNA (PMID 33484791)
- [Dietary Fats co-treated with the compound] results in increased expression of KDR protein (PMID 27097221)
- Rosuvastatin Calcium inhibits the reaction [[Dietary Fats co-treated with the compound] results in increased expression of KDR protein] (PMID 27097221)
- sarpogrelate inhibits the reaction [[Dietary Fats co-treated with the compound] results in increased expression of KDR protein] (PMID 27097221)
- 2,5-dihydroxybenzoic acid promotes the reaction [[the compound co-treated with Niacinamide] results in decreased expression of KEAP1 mRNA] (PMID 37120126)
- Acrylamide inhibits the reaction [the compound results in increased expression of KEAP1 mRNA] (PMID 34896238)
- Metformin promotes the reaction [[the compound co-treated with Niacinamide] results in decreased expression of KEAP1 mRNA] (PMID 37120126)
- scutellarin inhibits the reaction [[the compound co-treated with Dietary Fats] results in increased expression of KEAP1 mRNA] (PMID 34610774)
- scutellarin inhibits the reaction [[the compound co-treated with Dietary Fats] results in increased expression of KEAP1 protein] (PMID 34610774)
- [the compound co-treated with Dietary Fats] results in increased expression of KEAP1 mRNA (PMID 34610774)
- [the compound co-treated with Dietary Fats] results in increased expression of KEAP1 protein (PMID 34610774)
- [the compound co-treated with Niacinamide] results in decreased expression of KEAP1 mRNA (PMID 37120126)
- Diethylhexyl Phthalate inhibits the reaction [[the compound co-treated with Dietary Fats] results in increased expression of KEL mRNA] (PMID 33484791)
- [the compound co-treated with Dietary Fats] results in increased expression of KEL mRNA (PMID 33484791)
- [the compound co-treated with Diethylhexyl Phthalate] results in decreased expression of KL mRNA (PMID 31606821)
- [Dietary Fats co-treated with the compound] results in decreased expression of KLF15 protein (PMID 34310909)
- KLF15 gene mutant form promotes the reaction [[Dietary Fats co-treated with the compound] results in increased expression of TGFB1 protein] (PMID 34310909)
- KLF15 gene mutant form results in increased susceptibility to [Dietary Fats co-treated with the compound] (PMID 34310909)
- [the compound co-treated with Dietary Fats] results in decreased expression of KLK1B4 mRNA (PMID 29127188)
- [Huang Qi co-treated with Coptidis rhizoma extract co-treated with Aconitic Acid co-treated with Centella asiatica extract] inhibits the reaction [[the compound co-treated with NG-Nitroarginine Methyl Ester] results in increased expression of LAMA1 protein] (PMID 38282657)
- [the compound co-treated with NG-Nitroarginine Methyl Ester] results in increased expression of LAMA1 protein (PMID 38282657)
- Diethylhexyl Phthalate promotes the reaction [[the compound co-treated with Dietary Fats] results in decreased expression of LCAT protein] (PMID 33484791)
- [the compound co-treated with Dietary Fats] results in decreased expression of LCAT protein (PMID 33484791)
- Diethylhexyl Phthalate inhibits the reaction [[the compound co-treated with Dietary Fats] results in increased expression of LCN2 mRNA] (PMID 33484791)
- [the compound co-treated with Dietary Fats] results in increased expression of LCN2 mRNA (PMID 33484791)
- Acrylamide inhibits the reaction [the compound results in decreased expression of LDLR mRNA] (PMID 34896238)
- [Dietary Fats co-treated with the compound] results in decreased expression of LDLR mRNA (PMID 33359794)
- ginsenoside Rh4 inhibits the reaction [[Dietary Fats co-treated with the compound] results in decreased expression of LDLR mRNA] (PMID 33359794)
- [Dietary Fats co-treated with the compound] results in increased expression of and results in increased secretion of LEP protein (PMID 29988851)
- Glucagon analog inhibits the reaction [[Dietary Fats co-treated with the compound] results in increased expression of and results in increased secretion of LEP protein] (PMID 29988851)
- omaveloxolone analog promotes the reaction [[the compound co-treated with Dietary Fats] results in decreased expression of LEP protein] (PMID 32410268)
- [the compound co-treated with Dietary Fats] results in decreased expression of LEP protein (PMID 32410268)
- [the compound co-treated with Dietary Fats] results in increased expression of LEPR mRNA (PMID 29127188)
- Sildenafil Citrate inhibits the reaction [the compound results in decreased expression of LHB protein] (PMID 30365938)
- vitexin inhibits the reaction [the compound results in decreased expression of LHB protein] (PMID 30365938)
- Diethylhexyl Phthalate promotes the reaction [[the compound co-treated with Dietary Fats] results in decreased expression of LIPC protein] (PMID 33484791)
- [the compound co-treated with Dietary Fats] results in decreased expression of LIPC protein (PMID 33484791)
- Diethylhexyl Phthalate inhibits the reaction [[the compound co-treated with Dietary Fats] results in decreased expression of LNCPINT mRNA] (PMID 33484791)
- [the compound co-treated with Dietary Fats] results in decreased expression of LNCPINT mRNA (PMID 33484791)
- [1-Deoxynojirimycin co-treated with Polysaccharides] inhibits the reaction [[Dietary Fats co-treated with the compound] results in decreased expression of LPL mRNA] (PMID 25446853)
- [Dietary Fats co-treated with the compound] results in decreased expression of LPL mRNA (PMID 25446853)
- [the compound co-treated with Dietary Fats] results in increased expression of LPL mRNA (PMID 29127188)
- [the compound co-treated with Diethylhexyl Phthalate] results in increased expression of LTF mRNA (PMID 31606821)
- [the compound co-treated with Diethylhexyl Phthalate] results in increased expression of LY6C1 mRNA (PMID 31606821)
- [Dietary Fats co-treated with the compound] results in decreased expression of MAFA mRNA (PMID 33359794)
- ginsenoside Rh4 inhibits the reaction [[Dietary Fats co-treated with the compound] results in decreased expression of MAFA mRNA] (PMID 33359794)
- octylphenol inhibits the reaction [the compound results in decreased expression of MAFA mRNA] (PMID 24781736)
- [the compound co-treated with Dietary Fats co-treated with Diethylhexyl Phthalate] results in increased expression of MAK mRNA (PMID 33484791)
- Acetylcysteine inhibits the reaction [the compound results in decreased expression of MAP2 protein] (PMID 28499986)
- Physostigmine inhibits the reaction [the compound results in decreased expression of MAP2 protein] (PMID 28499986)
- Sodium Selenite promotes the reaction [[the compound co-treated with Dietary Fats] results in increased phosphorylation of MAP2K4 protein] (PMID 26522834)
- [the compound co-treated with Dietary Fats] results in increased phosphorylation of MAP2K4 protein (PMID 26522834)
- Sodium Selenite promotes the reaction [[the compound co-treated with Dietary Fats] results in increased phosphorylation of MAP3K5 protein] (PMID 26522834)
- [the compound co-treated with Dietary Fats] results in increased phosphorylation of MAP3K5 protein (PMID 26522834)
- the compound promotes the reaction [MAP3K5 protein results in increased expression of SERPINE1 protein] (PMID 16731828)
- 3-((6-(2-methoxyphenyl)pyrimidin-4-yl)amino)phenyl)methane sulfonamide inhibits the reaction [the compound results in increased phosphorylation of MAPK1 protein] (PMID 33631230)
- arachidonyl-2-chloroethylamide promotes the reaction [the compound results in increased phosphorylation of MAPK1 protein] (PMID 30607903)
- [Diethylhexyl Phthalate co-treated with the compound] results in decreased phosphorylation of and results in decreased expression of MAPK1 protein (PMID 31606821)
- Diethylhexyl Phthalate inhibits the reaction [[the compound co-treated with Dietary Fats] results in increased phosphorylation of MAPK1 protein] (PMID 33484791)
- Diethylhexyl Phthalate promotes the reaction [[the compound co-treated with Dietary Fats co-treated with Dietary Sugars] results in decreased expression of and results in decreased phosphorylation of MAPK1 protein] (PMID 32303808)
- Diethylhexyl Phthalate promotes the reaction [[the compound co-treated with Dietary Fats co-treated with Dietary Sugars] results in decreased phosphorylation of MAPK1 protein] (PMID 32303808)
- linderalactone inhibits the reaction [the compound results in increased phosphorylation of MAPK1 protein] (PMID 37757635)
- [the compound co-treated with Dietary Fats co-treated with Dietary Sugars] results in decreased expression of and results in decreased phosphorylation of MAPK1 protein (PMID 32303808)
- [the compound co-treated with Dietary Fats co-treated with Dietary Sugars] results in decreased phosphorylation of MAPK1 protein (PMID 32303808)
- [the compound co-treated with Dietary Fats] results in increased phosphorylation of MAPK1 protein (PMID 33484791)
- the compound promotes the reaction [NTN1 protein results in increased phosphorylation of MAPK1 protein] (PMID 29059224)
- Diethylhexyl Phthalate inhibits the reaction [[the compound co-treated with Dietary Fats] results in increased expression of MAPK10 mRNA] (PMID 33484791)
- [the compound co-treated with Dietary Fats] results in increased expression of MAPK10 mRNA (PMID 33484791)
- [Dietary Fats co-treated with the compound] results in increased expression of MAPK11 protein (PMID 34310909)
- 3-((6-(2-methoxyphenyl)pyrimidin-4-yl)amino)phenyl)methane sulfonamide inhibits the reaction [the compound results in increased phosphorylation of MAPK3 protein] (PMID 33631230)
- arachidonyl-2-chloroethylamide promotes the reaction [the compound results in increased phosphorylation of MAPK3 protein] (PMID 30607903)
- [Diethylhexyl Phthalate co-treated with the compound] results in decreased phosphorylation of and results in decreased expression of MAPK3 protein (PMID 31606821)
- Diethylhexyl Phthalate inhibits the reaction [[the compound co-treated with Dietary Fats] results in increased phosphorylation of MAPK3 protein] (PMID 33484791)
- Diethylhexyl Phthalate promotes the reaction [[the compound co-treated with Dietary Fats co-treated with Dietary Sugars] results in decreased phosphorylation of MAPK3 protein] (PMID 32303808)
- linderalactone inhibits the reaction [the compound results in increased phosphorylation of MAPK3 protein] (PMID 37757635)
- [the compound co-treated with Dietary Fats co-treated with Dietary Sugars] results in decreased phosphorylation of MAPK3 protein (PMID 32303808)
- [the compound co-treated with Dietary Fats] results in increased phosphorylation of MAPK3 protein (PMID 33484791)
- the compound promotes the reaction [NTN1 protein results in increased phosphorylation of MAPK3 protein] (PMID 29059224)
- asiatic acid inhibits the reaction [the compound results in increased phosphorylation of MAPK8 protein] (PMID 30802477)
- [Carnosine co-treated with asiatic acid] inhibits the reaction [the compound results in increased phosphorylation of MAPK8 protein] (PMID 30802477)
- Carnosine inhibits the reaction [the compound results in increased phosphorylation of MAPK8 protein] (PMID 30802477)
- Diethylhexyl Phthalate promotes the reaction [[the compound co-treated with Dietary Fats] results in increased phosphorylation of MAPK8 protein] (PMID 33484791)

Compound: Streptozocin (MeSH D013311)
